MNXR187438: mannosylglycerate synthase

Reaction: GDP = GDP-alpha-D-mannose + (R)-glycerate
Not balanced or not checked.
Compounds:
- GDP (MNXM1103285; chebi:58189), C10H12N5O11P2, charge -3, SMILES NC1=NC2=C(N=CN2[C@@H]2O[C@H](COP(=O)([O-])OP(=O)([O-])[O-])[C@@H](O)[C@H]2O)C(=O)N1
- GDP-alpha-D-mannose (MNXM1104188; chebi:57527), C16H23N5O16P2, charge -2, SMILES NC1=NC2=C(N=CN2[C@@H]2O[C@H](COP(=O)([O-])OP(=O)([O-])O[C@H]3O[C@H](CO)[C@@H](O)[C@H](O)[C@@H]3O)[C@@H](O)[C@H]2O)C(=O)N1
- (R)-glycerate (MNXM1136254; chebi:16659), C3H5O4, charge -1, SMILES O=C([O-])[C@H](O)CO
EC numbers: 2.4.1.269 (mannosylglycerate synthase)

The same reaction in each source database:
- ModelSEED rxn47430: GDP-mannose + Glycerate = GDP + H+
